# arginine dihydrolase
EC 3.5.3.27
Class: Hydrolases > Acting on carbon-nitrogen bonds, other than peptide bonds > In linear amidines
Systematic name: L-arginine aminodihydrolase (L-ornithine-forming)
Also called: argZ (gene name)

Reaction:
L-arginine + 2 H2O = L-ornithine + CO2 + 2 ammonia

Reactions in KEGG:
L-Arginine + 2 H2O <=> L-Ornithine + CO2 + 2 Ammonia (R13308)

Substrates:
L-arginine; H2O

Products:
L-ornithine; CO2; ammonia

Pathways:
Arginine biosynthesis (map00220)
Arginine and proline metabolism (map00330)
Metabolic pathways (map01100)
Biosynthesis of secondary metabolites (map01110)

Comment:
The enzyme, characterized from different cyanobacterial species, is highly specific to arginine and does not require a metal cofactor. The enzyme from Nostoc is bifunctional, and also catalyses the activity of EC 4.3.1.12, ornithine cyclodeaminase.

Orthologs:
arginine dihydrolase / ornithine cyclodeaminase (argZ, K27542)
arginine dihydrolase (argZ, K27545)

History:
EC 3.5.3.27 created 2024

References:
Zhang H et al. The cyanobacterial ornithine-ammonia cycle involves an arginine dihydrolase. Nat Chem Biol 14:575-581 (2018) PMID:29632414
Burnat M et al. Catabolic pathway of arginine in Anabaena involves a novel bifunctional enzyme that produces proline from arginine. Mol Microbiol 111:883-897 (2019) PMID:30636068
Zhuang N et al. Crystal structures and biochemical analyses of the bacterial arginine dihydrolase ArgZ suggests a "bond rotation" catalytic mechanism. J Biol Chem 295:2113-2124 (2020) PMID:31914412
